L-tryptophan biosynthesis in Ruegeria pomeroyi (strain ATCC 700808 / DSM 15171 / DSS-3) (Silicibacter pomeroyi)

Class: Amino-acid biosynthesis

Sub-pathway: L-tryptophan from chorismate
Step 2 of 5: Anthranilate phosphoribosyltransferase, gene trpD (SPO2150), UniProt Q5LRH8, EC 2.4.2.18
  N-(5-phospho-beta-D-ribosyl)anthranilate + diphosphate = 5-phospho-alpha-D-ribose 1-diphosphate + anthranilate [RHEA:11768]
  Cofactors: Mg(2+)
  Evidence for the pathway: by sequence model
Step 5 of 5: Tryptophan synthase alpha chain, gene trpA (SPO0815), UniProt Q5LV87, EC 4.2.1.20
  (1S,2R)-1-C-(indol-3-yl)glycerol 3-phosphate + L-serine = D-glyceraldehyde 3-phosphate + L-tryptophan + H2O [RHEA:10532]
  Function: The alpha subunit is responsible for the aldol cleavage of indoleglycerol phosphate to indole and glyceraldehyde 3-phosphate.
  Evidence for the pathway: by sequence model
Step 5 of 5: Tryptophan synthase beta chain, gene trpB (SPO0808), UniProt Q5LV94, EC 4.2.1.20
  (1S,2R)-1-C-(indol-3-yl)glycerol 3-phosphate + L-serine = D-glyceraldehyde 3-phosphate + L-tryptophan + H2O [RHEA:10532]
  Cofactors: pyridoxal 5'-phosphate
  Function: The beta subunit is responsible for the synthesis of L-tryptophan from indole and L-serine.
  Evidence for the pathway: by sequence model
